# phenylalanyl-tRNA synthetase alpha chain
KEGG ortholog K01889
Symbol: FARSA, pheS
EC: 6.1.1.20

Reactions catalysed:
* ATP + L-Phenylalanine + tRNA(Phe) <=> AMP + Diphosphate + L-Phenylalanyl-tRNA(Phe) (R03660)

Pathways:
* Aminoacyl-tRNA biosynthesis (map00970)

Diseases:
* Hereditary spastic paraplegia (H00266)
* Combined oxidative phosphorylation deficiency (H00891)
* Rajab interstitial lung disease with brain calcification (H02466)

Functional classification:
* KEGG Orthology (KO) > Brite Hierarchies > Protein families: metabolism > Amino acid related enzymes
* KEGG Orthology (KO) > Brite Hierarchies > Protein families: genetic information processing > Transfer RNA biogenesis
* Enzymes > 6. Ligases > 6.1  Forming carbon-oxygen bonds > 6.1.1  Ligases forming aminoacyl-tRNA and related compounds > 6.1.1.20  phenylalanine---tRNA ligase
* Amino acid related enzymes > Aminoacyl-tRNA synthetase > Class II (U)
* Transfer RNA biogenesis > Eukaryotic type > Aminoacyl-tRNA synthetases (AARSs) > Other AARSs
* Transfer RNA biogenesis > Prokaryotic type > Aminoacyl-tRNA synthetases (AARSs) > Other AARSs
* Aminoacyl-tRNA synthetases [br01613.html] > Aminoacyl-tRNA synthetases in prokaryotes and eukaryotes

Genes in model organisms:
* Homo sapiens (human): FARS2, FARSA
* Mus musculus (house mouse): Farsa, Fars2
* Drosophila melanogaster (fruit fly): PheRS-m, alpha-PheRS
* Caenorhabditis elegans (nematode): fars-1, fars-2
* Saccharomyces cerevisiae (budding yeast): FRS2, MSF1
* Arabidopsis thaliana (thale cress): AT3G58140, AT4G39280
* Escherichia coli K-12 MG1655: pheS
* Bacillus subtilis subsp. subtilis 168: pheS
* Rattus norvegicus (rat): Farsa, Fars2
* Danio rerio (zebrafish): farsa, fars2
* Schizosaccharomyces pombe (fission yeast): msf1, frs2
* Oryza sativa japonica (Japanese rice): 4348566, 4352408
* Mycobacterium tuberculosis H37Rv: pheS
* Pseudomonas aeruginosa PAO1: pheS
* Synechocystis sp. PCC 6803: pheS

Cross-references:
* COG: COG0016
* GO: 0004826

References:
* Ling J et al. Aminoacyl-tRNA synthesis and translational quality control. Annu Rev Microbiol 63:61-78 (2009) doi:10.1146/annurev.micro.091208.073210
